Echothiophate Iodide
Electrophorus electricus, Comparative Toxicogenomics Database, MeSH D004456

Echothiophate Iodide results in decreased activity of protein:
- ACHE (PMID 1909249)
